Organism: Homo sapiens
Source: miRTarBase
Content: experimentally tested microRNA to target interactions; genes are those of the organism named

Weak evidence from HITS-CLIP, PMID 19536157 (8):
GLUL, PDIA3, SLC9A8, UCHL3, SPTLC3, H2BC26, PGM2L1, VPS53

Weak evidence from HITS-CLIP, PMID 21572407 (3):
- ORAI2 (ORAI calcium release-activated calcium modulator 2)
- RFK (riboflavin kinase)
- RRP7A (ribosomal RNA processing 7 homolog A)

Weak evidence from HITS-CLIP, PMID 22927820 (2):
ACOT9, GJD2

Weak evidence from HITS-CLIP, PMID 23313552 (8):
- PER2 (period circadian regulator 2)
- LRTOMT (leucine rich transmembrane and O-methyltransferase domain containing)
- WDR13 (WD repeat domain 13)
- OLA1 (Obg like ATPase 1)
- MLLT1 (MLLT1 super elongation complex subunit)
- TMEM70 (transmembrane protein 70)
- IHO1 (interactor of HORMAD1 1)
- ZSWIM7 (zinc finger SWIM-type containing 7)

Weak evidence from HITS-CLIP, PMID 23824327 (46):
ADAMTS4, ALG14, ANKRD9, C1orf50, C2orf15, CCR6, DCTN6, DIS3, ELP2, EMC3, FGD6, FSD2, GALNT6, GARIN1A, GPR155, GTF2H5, HYCC2, HYPK, IKZF3, IL10RB, JPH2, KIAA0930, LRAT, LRRC2, MAP1LC3B,
MYCBP, NUBPL, NUDT3, OCIAD2, PRR23A, RBMS2, RPL7L1, RUNDC1, SCN2B, SEMA7A, SKAP2, SLC25A16, SLC25A33, SLC35F6, THAP1, TIMM8A, UBE2V2, ZNF429, ZNF440, ZNF573, ZNF675

Weak evidence from HITS-CLIP, PMID 24906430 (1):
- ANG (angiogenin)

Weak evidence from HITS-CLIP, PMID 27418678 (32):
ANKS4B, ARFGEF3, ATAD3C, ATP5PB, CALCOCO2, CERS4, CLDN19, ELMOD1, EPB42, EPS8, FAXC, GLB1L, GMEB1, HOOK3, HSPA4L, MAGT1, MCOLN2, NFKBIB, OSTF1, POLR3A, PRELID2, RAB40B, SNX2, STAR, SWSAP1,
TECPR1, ZBTB37, ZBTB8A, ZC2HC1C, ZNF426, ZNF708, ZNF878

Weak evidence from PAR-CLIP, HITS-CLIP, PMID 21572407 (1):
ZNF485

Weak evidence from PAR-CLIP, PMID 20371350 (7):
- ALDOA (aldolase, fructose-bisphosphate A)
- CRKL (CRK like proto-oncogene, adaptor protein)
- KLK10 (kallikrein related peptidase 10)
- LLPH (LLP homolog, long-term synaptic facilitation factor)
- PLAGL2 (PLAG1 like zinc finger 2)
- PRPS1L1 (phosphoribosyl pyrophosphate synthetase 1 like 1)
- RELA (RELA proto-oncogene, NF-kB subunit)

Weak evidence from PAR-CLIP, PMID 21572407 (6):
CGAS, UTP6, YARS1, RAF1, KNSTRN, TNRC6A

Weak evidence from PAR-CLIP, PMID 22012620 (6):
- SULT1B1 (sulfotransferase family 1B member 1)
- PABPN1L (PABPN1 like, cytoplasmic)
- TM4SF5 (transmembrane 4 L six family member 5)
- IFTAP (intraflagellar transport associated protein)
- TRIM56 (tripartite motif containing 56)
- TCN2 (transcobalamin 2)

Weak evidence from PAR-CLIP, PMID 22100165 (2):
- CAPZA1 (capping actin protein of muscle Z-line subunit alpha 1)
- GNA13 (G protein subunit alpha 13)

Weak evidence from PAR-CLIP, PMID 23446348 (9):
- ABCA6 (ATP binding cassette subfamily A member 6)
- KAT6A (lysine acetyltransferase 6A)
- MAPK1IP1L (mitogen-activated protein kinase 1 interacting protein 1 like)
- MED28 (mediator complex subunit 28)
- SLC35E1 (solute carrier family 35 member E1)
- SLC37A4 (solute carrier family 37 member 4)
- TIGIT (T cell immunoreceptor with Ig and ITIM domains)
- TRAF3IP2 (TRAF3 interacting protein 2)
- TUBA1B (tubulin alpha 1b)

Weak evidence from PAR-CLIP, PMID 23592263 (38):
- HSD11B1L (hydroxysteroid 11-beta dehydrogenase 1 like)
- SET (SET nuclear proto-oncogene)
- SUMO1 (small ubiquitin like modifier 1)
- KCND3 (potassium voltage-gated channel subfamily D member 3)
- TMOD3 (tropomodulin 3)
- ANK1 (ankyrin 1)
- ZNF843 (zinc finger protein 843)
- CAMK2A (calcium/calmodulin dependent protein kinase II alpha)
- TNRC18P2 (trinucleotide repeat containing 18 pseudogene 2)
- CEP97 (centrosomal protein 97)
- HLA-A (major histocompatibility complex, class I, A)
- SLC25A36 (solute carrier family 25 member 36)
- FN3K (fructosamine 3 kinase)
- PLXND1 (plexin D1)
- SLC25A28 (solute carrier family 25 member 28)
- SLC71A2 (solute carrier family 71 member 2)
- RRM2 (ribonucleotide reductase regulatory subunit M2)
- BCL9L (BCL9 like)
- MAP2K4 (mitogen-activated protein kinase kinase 4)
- POFUT2 (protein O-fucosyltransferase 2)
- ALDH9A1 (aldehyde dehydrogenase 9 family member A1)
- SRGAP1 (SLIT-ROBO Rho GTPase activating protein 1)
- H6PD (hexose-6-phosphate dehydrogenase/glucose 1-dehydrogenase)
- PPP2R1B (protein phosphatase 2 scaffold subunit Abeta)
- CCDC117 (coiled-coil domain containing 117)
- CTNND1 (catenin delta 1)
- NFASC (neurofascin)
- MIEF1 (mitochondrial elongation factor 1)
- TMEM214 (transmembrane protein 214)
- MAPK13 (mitogen-activated protein kinase 13)
- ARL14EP (ARF like GTPase 14 effector protein)
- SMYD1 (SET and MYND domain containing 1)
- TFDP1 (transcription factor Dp-1)
- ENPP5 (ectonucleotide pyrophosphatase/phosphodiesterase family member 5)
- XPNPEP3 (X-prolyl aminopeptidase 3)
- ARL5B (ARF like GTPase 5B)
- AVL9 (AVL9 cell migration associated)
- VPS37C (VPS37C subunit of ESCRT-I)

Weak evidence from PAR-CLIP, PMID 26701625 (17):
- CDK6 (cyclin dependent kinase 6)
- POFUT4 (protein O-fucosyltransferase 4)
- PIP4K2C (phosphatidylinositol-5-phosphate 4-kinase type 2 gamma)
- NFE2L1 (NFE2 like bZIP transcription factor 1)
- SH3BGRL3 (SH3 domain binding glutamate rich protein like 3)
- SLC39A11 (solute carrier family 39 member 11)
- NIBAN2 (niban apoptosis regulator 2)
- NFIC (nuclear factor I C)
- PACS1 (phosphofurin acidic cluster sorting protein 1)
- NAB2 (NGFI-A binding protein 2)
- IFNLR1 (interferon lambda receptor 1)
- FOSL1 (FOS like 1, AP-1 transcription factor subunit)
- KDM2A (lysine demethylase 2A)
- NIPA2 (NIPA magnesium transporter 2)
- MLF2 (myeloid leukemia factor 2)
- SPATA2 (spermatogenesis associated 2)
- REPIN1 (replication initiator 1)

Weak evidence from PAR-CLIP, PMID 27292025 (11):
- APOBEC4 (apolipoprotein B mRNA editing enzyme catalytic polypeptide like 4)
- RNF125 (ring finger protein 125)
- KRTAP9-6 (keratin associated protein 9-6)
- TTC22 (tetratricopeptide repeat domain 22)
- KCTD21 (potassium channel tetramerization domain containing 21)
- ZNF347 (zinc finger protein 347)
- REEP3 (receptor accessory protein 3)
- MRPS21 (mitochondrial ribosomal protein S21)
- MYDGF (myeloid derived growth factor)
- DOCK11 (dedicator of cytokinesis 11)
- HEATR5A (HEAT repeat containing 5A)

microRNA: hsa-miR-8082
